Reaction: 3.015 NADH + 2.852 CO2 + 35.115 ADP + 14.405 NADP(+) + 2.097 CoA + 33.475 phosphate = BIOMASS + 0.1023 GMP + 2.097 acetyl-CoA + 0.0593 UMP + 0.4281 L-alanine + 0.712 beta-D-glucose 6-phosphate + 0.3271 L-leucine + 0.096 L-histidine + 0.0932 L-asparagine + 0.2059 L-proline + 0.445 alpha-D-ribofuranose 5-phosphate + 0.1184 L-lysine + 0.1728 L-aspartate + 1.236 2-oxoglutarate + 0.428 glyceraldehyde 3-phosphate + 0.2134 L-threonine + 0.255 L-valine + 2.994 pyruvate + 0.397 D-erythrose 4-phosphate + 0.2297 glycine + 0.1458 L-glutamine + 35.115 ATP + 1.785 oxaloacetate + 1.241 (2R)-3-phosphoglycerate + 0.106 L-isoleucine + 8.066 NH4(+) + 0.3193 L-serine + 0.0672 L-cysteine + 14.405 NADPH + 0.0804 L-methionine + 0.2557 L-arginine + 0.642 phosphoenolpyruvate + 0.2134 L-glutamate + 0.0565 ergosterol + 0.1049 L-phenylalanine + 3.015 NAD(+) + 33.475 H2O
Not balanced or not checked.
Compounds:
- NADH (MNXM10; chebi:57945), C21H27N7O14P2, charge -2, SMILES NC(=O)C1=CN([C@@H]2O[C@H](COP(=O)([O-])OP(=O)([O-])OC[C@H]3O[C@@H](N4C=NC5=C4N=CN=C5N)[C@H](O)[C@@H]3O)[C@@H](O)[C@H]2O)C=CC1
- CO2 (MNXM13; chebi:16526), CO2, charge 0, SMILES O=C=O
- ADP (MNXM40333; chebi:456216), C10H12N5O10P2, charge -3, SMILES NC1=NC=NC2=C1N=CN2[C@@H]1O[C@H](COP(=O)([O-])OP(=O)([O-])[O-])[C@@H](O)[C@H]1O
- NADP(+) (MNXM5; chebi:58349), C21H25N7O17P3, charge -3, SMILES NC(=O)C1=CC=C[N+]([C@@H]2O[C@H](COP(=O)([O-])OP(=O)([O-])OC[C@H]3O[C@@H](N4C=NC5=C4N=CN=C5N)[C@H](OP(=O)([O-])[O-])[C@@H]3O)[C@@H](O)[C@H]2O)=C1
- CoA (MNXM727276; chebi:57287), C21H32N7O16P3S, charge -4, SMILES CC(C)(COP(=O)([O-])OP(=O)([O-])OC[C@H]1O[C@@H](N2C=NC3=C2N=CN=C3N)[C@H](O)[C@@H]1OP(=O)([O-])[O-])[C@@H](O)C(=O)NCCC(=O)NCCS
- phosphate (MNXM9; chebi:43474), HO4P, charge -2, SMILES [H]OP(=O)([O-])[O-]
- BIOMASS (BIOMASS; mnx:BIOMASS)
- GMP (MNXM1101285; chebi:58115), C10H12N5O8P, charge -2, SMILES NC1=NC2=C(N=CN2[C@@H]2O[C@H](COP(=O)([O-])[O-])[C@@H](O)[C@H]2O)C(=O)N1
- acetyl-CoA (MNXM1104266; chebi:57288), C23H34N7O17P3S, charge -4, SMILES CC(=O)SCCNC(=O)CCNC(=O)[C@H](O)C(C)(C)COP(=O)([O-])OP(=O)([O-])OC[C@H]1O[C@@H](N2C=NC3=C2N=CN=C3N)[C@H](O)[C@@H]1OP(=O)([O-])[O-]
- UMP (MNXM1104823; chebi:57865), C9H11N2O9P, charge -2, SMILES O=C1C=CN([C@@H]2O[C@H](COP(=O)([O-])[O-])[C@@H](O)[C@H]2O)C(=O)N1
- L-alanine (MNXM1105732; chebi:57972), C3H7NO2, charge 0, SMILES C[C@H]([NH3+])C(=O)[O-]
- beta-D-glucose 6-phosphate (MNXM1105856; chebi:58247), C6H11O9P, charge -2, SMILES O=P([O-])([O-])OC[C@H]1O[C@@H](O)[C@H](O)[C@@H](O)[C@@H]1O
- L-leucine (MNXM1106761; chebi:57427), C6H13NO2, charge 0, SMILES CC(C)C[C@H]([NH3+])C(=O)[O-]
- L-histidine (MNXM1107769; chebi:57595), C6H9N3O2, charge 0, SMILES [NH3+][C@@H](CC1=CNC=N1)C(=O)[O-]
- L-asparagine (MNXM1107821; chebi:58048), C4H8N2O3, charge 0, SMILES NC(=O)C[C@H]([NH3+])C(=O)[O-]
- L-proline (MNXM114; chebi:60039), C5H9NO2, charge 0, SMILES O=C([O-])[C@@H]1CCC[NH2+]1
- alpha-D-ribofuranose 5-phosphate (MNXM1363910; chebi:18189), C5H11O8P, charge 0, SMILES O=P(O)(O)OC[C@H]1O[C@H](O)[C@H](O)[C@@H]1O
- L-lysine (MNXM1364268; chebi:32551), C6H15N2O2, charge 1, SMILES [NH3+]CCCC[C@H]([NH3+])C(=O)[O-]
- L-aspartate (MNXM1364497; chebi:29991), C4H6NO4, charge -1, SMILES [NH3+][C@@H](CC(=O)[O-])C(=O)[O-]
- 2-oxoglutarate (MNXM1368744; chebi:16810), C5H4O5, charge -2, SMILES O=C([O-])CCC(=O)C(=O)[O-]
- glyceraldehyde 3-phosphate (MNXM1372044; chebi:17138), C3H7O6P, charge 0, SMILES O=CC(O)COP(=O)(O)O
- L-threonine (MNXM142; chebi:57926), C4H9NO3, charge 0, SMILES C[C@@H](O)[C@H]([NH3+])C(=O)[O-]
- L-valine (MNXM199; chebi:57762), C5H11NO2, charge 0, SMILES CC(C)[C@H]([NH3+])C(=O)[O-]
- pyruvate (MNXM23; chebi:15361), C3H3O3, charge -1, SMILES CC(=O)C(=O)[O-]
- D-erythrose 4-phosphate (MNXM258; chebi:16897), C4H7O7P, charge -2, SMILES O=C[C@H](O)[C@H](O)COP(=O)([O-])[O-]
- glycine (MNXM29; chebi:57305), C2H5NO2, charge 0, SMILES [NH3+]CC(=O)[O-]
- L-glutamine (MNXM37; chebi:58359), C5H10N2O3, charge 0, SMILES NC(=O)CC[C@H]([NH3+])C(=O)[O-]
- ATP (MNXM3; chebi:30616), C10H12N5O13P3, charge -4, SMILES NC1=NC=NC2=C1N=CN2[C@@H]1O[C@H](COP(=O)([O-])OP(=O)([O-])OP(=O)([O-])[O-])[C@@H](O)[C@H]1O
- oxaloacetate (MNXM46; chebi:16452), C4H2O5, charge -2, SMILES O=C([O-])CC(=O)C(=O)[O-]
- (2R)-3-phosphoglycerate (MNXM727604; chebi:58272), C3H4O7P, charge -3, SMILES O=C([O-])[C@H](O)COP(=O)([O-])[O-]
- L-isoleucine (MNXM728337; chebi:58045), C6H13NO2, charge 0, SMILES CC[C@H](C)[C@H]([NH3+])C(=O)[O-]
- NH4(+) (MNXM729302; chebi:28938), H4N, charge 1, SMILES [H][N+]([H])([H])[H]
- L-serine (MNXM737787; chebi:33384), C3H7NO3, charge 0, SMILES [NH3+][C@@H](CO)C(=O)[O-]
- L-cysteine (MNXM738068; chebi:35235), C3H7NO2S, charge 0, SMILES [NH3+][C@@H](CS)C(=O)[O-]
- NADPH (MNXM738702; chebi:57783), C21H26N7O17P3, charge -4, SMILES NC(=O)C1=CN([C@@H]2O[C@H](COP(=O)([O-])OP(=O)([O-])OC[C@H]3O[C@@H](N4C=NC5=C4N=CN=C5N)[C@H](OP(=O)([O-])[O-])[C@@H]3O)[C@@H](O)[C@H]2O)C=CC1
- L-methionine (MNXM738804; chebi:57844), C5H11NO2S, charge 0, SMILES CSCC[C@H]([NH3+])C(=O)[O-]
- L-arginine (MNXM739527; chebi:32682), C6H15N4O2, charge 1, SMILES NC(=[NH2+])NCCC[C@H]([NH3+])C(=O)[O-]
- phosphoenolpyruvate (MNXM73; chebi:58702), C3H2O6P, charge -3, SMILES C=C(OP(=O)([O-])[O-])C(=O)[O-]
- L-glutamate (MNXM741173; chebi:29985), C5H8NO4, charge -1, SMILES [NH3+][C@@H](CCC(=O)[O-])C(=O)[O-]
- ergosterol (MNXM741449; chebi:16933), C28H44O, charge 0, SMILES CC(C)[C@@H](C)/C=C/[C@@H](C)[C@H]1CC[C@H]2C3=CC=C4C[C@@H](O)CC[C@]4(C)[C@H]3CC[C@]12C
- L-phenylalanine (MNXM741664; chebi:58095), C9H11NO2, charge 0, SMILES [NH3+][C@@H](CC1=CC=CC=C1)C(=O)[O-]
- NAD(+) (MNXM8; chebi:57540), C21H26N7O14P2, charge -1, SMILES NC(=O)C1=CC=C[N+]([C@@H]2O[C@H](COP(=O)([O-])OP(=O)([O-])OC[C@H]3O[C@@H](N4C=NC5=C4N=CN=C5N)[C@H](O)[C@@H]3O)[C@@H](O)[C@H]2O)=C1
- H2O (WATER; mnx:WATER), H2O, charge 0, SMILES [H]O[H]

The same reaction in each source database:
- BiGG: 35.115 ADP C10H12N5O10P2 + 2.852 CO2 CO2 + 2.097 Coenzyme A + 33.475 H+ + 3.015 Nicotinamide adenine dinucleotide - reduced + 14.405 Nicotinamide adenine dinucleotide phosphate + 33.475 Phosphate = BIOMASS + 1.241 3-Phospho-D-glycerate + 2.097 Acetyl-CoA + 1.236 2-Oxoglutarate + 0.4281 L-Alanine + 0.2557 L-Arginine + 0.0932 L-Asparagine + 0.1728 L-Aspartate + 35.115 ATP C10H12N5O13P3 + 0.0672 L-Cysteine + 0.397 D-Erythrose 4-phosphate + 0.428 Glyceraldehyde 3-phosphate + 0.1458 L-Glutamine + 0.2134 L-Glutamate + 0.2297 Glycine + 0.1023 GMP C10H12N5O8P + 33.475 H2O H2O + 0.096 L-Histidine + 0.106 L-Isoleucine + 0.3271 L-Leucine + 0.1184 L-Lysine + 0.0804 L-Methionine + 3.015 Nicotinamide adenine dinucleotide + 14.405 Nicotinamide adenine dinucleotide phosphate - reduced + 8.066 Ammonium + 1.785 Oxaloacetate + 0.642 Phosphoenolpyruvate + 0.1049 L-Phenylalanine + 0.2059 L-Proline + 2.994 Pyruvate + 0.445 Alpha-D-Ribose 5-phosphate + 0.3193 L-Serine + 0.2134 L-Threonine + 0.0593 UMP C9H11N2O9P + 0.255 L-Valine + 0.0565 Ergosterol C28H44O + 0.712 Beta D glucose 6 phosphate C6H11O9P

Names: BIOMASS t cruzi

Source identifiers: BiGG BIOMASS_t_cruzi
MetaNetX MNXR154908
